enabled by egln3 Drer
GO-CAM causal activity model. Organism: Danio rerio.
Gene products: egln3

Activities:
1. activity of egln3 [mutant phenotype: PMID 32669312]
   is causally upstream of or within negative regulation of defense response to virus [mutant phenotype: PMID 32669312]